CGP 57380
Mus musculus, Comparative Toxicogenomics Database, MeSH C466997

CGP 57380 results in decreased expression of protein:
- Tnf (PMID 18032482)

CGP 57380 results in increased degradation of mRNA:
- Tnf (PMID 18032482)

Interactions in context:
- CGP 57380 inhibits the reaction [Lipopolysaccharides results in increased phosphorylation of EIF4E protein] (PMID 16431125, 18032482)
- [Lipopolysaccharides co-treated with CGP 57380] results in increased expression of IL10 protein (PMID 18032482)
- CGP 57380 inhibits the reaction [Lipopolysaccharides results in increased expression of IL6 protein] (PMID 18032482)
- CGP 57380 inhibits the reaction [CpG ODN 2006 results in increased expression of TNF protein] (PMID 18032482)
- CGP 57380 inhibits the reaction [Imiquimod results in increased expression of TNF protein] (PMID 18032482)
- CGP 57380 inhibits the reaction [Lipopolysaccharides results in increased expression of TNF mRNA] (PMID 18032482)
- CGP 57380 inhibits the reaction [Lipopolysaccharides results in increased expression of TNF protein] (PMID 16431125, 18032482)
- CGP 57380 inhibits the reaction [Lipopolysaccharides results in increased expression of ZFP36 protein] (PMID 18032482)
